Lipid IV(A) biosynthesis in Elusimicrobium minutum (strain Pei191)

Class: Glycolipid biosynthesis

Sub-pathway: lipid IV(A) from (3R)-3-hydroxytetradecanoyl-[acyl-carrier-protein] and UDP-N-acetyl-alpha-D-glucosamine
Step 6 of 6: Tetraacyldisaccharide 4'-kinase, gene lpxK (Emin_0620), UniProt B2KC48, EC 2.7.1.130
  a lipid A disaccharide + ATP = a lipid IVA + ADP + H(+) [RHEA:67840]
  Function: Transfers the gamma-phosphate of ATP to the 4'-position of a tetraacyldisaccharide 1-phosphate intermediate (termed DS-1-P) to form tetraacyldisaccharide 1,4'-bis-phosphate (lipid IVA).
  Evidence for the pathway: by sequence model
